Pathway figure: Transcription Factors in Long-Term Memory and Synaptic Plasticity
Paper: Transcription Factors in Long-Term Memory and Synaptic Plasticity. Cristina M. Alberini. Physiol Rev. ;89(1):10.1152/physrev.00017.2008. PMC3883056, F5

Caption: Stress, neurotransmitter release, growth factors and membrane depolarization are among the stimuli that activate intracellular signal transduction pathways that can lead to the activation of the CREB-dependent cascade. An important step of this activation is the phosphorylation of CREB (pCREB), particularly in its Ser133 residue. The functional activation of CREB leads to the expression of target genes, among which there are immediate early genes (IEGs), such as the transcription factor C/EBP, which, in turn, presumably regulates the expression of late response genes [From Alberini et al. ()].
